Organisms with evidence: Fusarium incarnatum, Arabidopsis thaliana
Source: MetaCyc

Reaction steps:
1. L-tryptophan + oxygen + a reduced [NADPH-hemoprotein reductase] => N2-hydroxy-L-tryptophan + an oxidized [NADPH-hemoprotein reductase] + H2O + H+
   enzyme: L-tryptophan N-monooxygenase [Fusarium incarnatum], encoded by APS8 (D2IKP1)
2. N2-hydroxy-L-tryptophan + oxygen + a reduced [NADPH-hemoprotein reductase] => N2,N2-dihydroxy-L-tryptophan + an oxidized [NADPH-hemoprotein reductase] + H2O
   enzyme: N-hydroxy-L-tryptophan N-monooxygenase [Arabidopsis thaliana], encoded by CYP79B2 (At4g39950), CYP79B3 (At2g22330)
3. H+ + N2,N2-dihydroxy-L-tryptophan => (E)-(indol-3-yl)acetaldehyde oxime + CO2 + H2O (spontaneous)
   enzyme: N,N-dihydroxy-L-tryptophan carboxy-lyase [Arabidopsis thaliana], encoded by CYP79B2 (At4g39950), CYP79B3 (At2g22330)
4. (E)-(indol-3-yl)acetaldehyde oxime + a reduced [NADPH-hemoprotein reductase] + oxygen => 1-(1H-indol-3-yl)-2-aci-nitroethane + an oxidized [NADPH-hemoprotein reductase] + H2O
   enzyme: CYP83B1 monooxygenase [Arabidopsis thaliana], encoded by CYP83B1 (At4g31500)
5. 1-(1H-indol-3-yl)-2-aci-nitroethane + glutathione => (E)-1-(glutathion-S-yl)-N-hydroxy-2-(1H-indol-3-yl)ethan-1-imine + H2O (spontaneous)
   enzyme: Cytochrome P450 83B1 [Arabidopsis thaliana], encoded by CYP83B1 (At4g31500)
6. (E)-1-(glutathion-S-yl)-N-hydroxy-2-(1H-indol-3-yl)ethan-1-imine + H2O => (E)-1-(L-cysteinylglycin-S-yl)-N-hydroxy-2-(1H-indol-3-yl)ethan-1-imine + L-glutamate (EC 3.4.19.16)
   enzyme: indole-3-acetohydroximoyl-glutathione conjugate γ-glutamyl peptidase [Arabidopsis thaliana], encoded by GGP1 (At4g30530)
7. (E)-1-(L-cysteinylglycin-S-yl)-N-hydroxy-2-(1H-indol-3-yl)ethan-1-imine + H2O => (E)-1-(L-cystein-S-yl)-N-hydroxy-2-(1H-indol-3-yl)ethan-1-imine + glycine (EC 3.4.13.23)
   no enzyme is linked to this step in the database
8. (E)-1-(L-cystein-S-yl)-N-hydroxy-2-(1H-indol-3-yl)ethan-1-imine + H2O => (E)-2-(1H-indol-3-yl)-1-thioacetohydroximate + pyruvate + ammonium + H+ (EC 4.4.1.13)
   enzyme: (E)-1-(L-cystein-S-yl)-N-hydroxy-2-(1H-indol-3-yl)ethan-1-imine C-S lyase [Arabidopsis thaliana], encoded by SUR1 (At2g20610); cofactors: pyridoxal 5'-phosphate
9. (E)-1-(L-cysteinylglycin-S-yl)-N-hydroxy-2-(1H-indol-3-yl)ethan-1-imine + H2O => H+ + (E)-2-(1H-indol-3-yl)-1-thioacetohydroximate + L-seryl-glycine (EC 4.4.1.M2)
   enzyme: (E)-1-(glycylcystein-S-yl)-2-(1H-indol-3-yl)-acetohydroximate C-S lyase [Arabidopsis thaliana], encoded by SUR1 (At2g20610); cofactors: pyridoxal 5'-phosphate
   follows step 6
10. UDP-α-D-glucose + (E)-2-(1H-indol-3-yl)-1-thioacetohydroximate => desulfoglucobrassicin + UDP (EC 2.4.1.195)
   enzyme: UDP-glucose: indolylmethylthiohydroximate S-glucosyltransferase [Arabidopsis thaliana], encoded by UGT74B1 (At1g24100)
   follows step 8
11. 3'-phosphoadenylyl-sulfate + desulfoglucobrassicin => adenosine 3',5'-bisphosphate + glucobrassicin + H+ (EC 2.8.2.24)
   enzyme: indole-3-methyl-desulfoglucosinolate sulfotransferase [Arabidopsis thaliana], encoded by SOT16 (At1g74100)
12. glucobrassicin + oxygen + a reduced [NADPH-hemoprotein reductase] => 1-hydroxyglucobrassicin + an oxidized [NADPH-hemoprotein reductase] + H2O (EC 1.14.14.-)
   no enzyme is linked to this step in the database
13. S-adenosyl-L-methionine + 1-hydroxyglucobrassicin => neoglucobrassicin + S-adenosyl-L-homocysteine + H+ (EC 2.1.1.-)
   no enzyme is linked to this step in the database
14. glucobrassicin + oxygen + a reduced [NADPH-hemoprotein reductase] => 4-hydroxyglucobrassicin + an oxidized [NADPH-hemoprotein reductase] + H2O (EC 1.14.13.M51)
   enzyme: glucobrassicin monooxygenase [Arabidopsis thaliana], encoded by CYP81F2 (At5g57220)
   follows step 11
15. S-adenosyl-L-methionine + 4-hydroxyglucobrassicin => 4-methoxyglucobrassicin + S-adenosyl-L-homocysteine + H+ (EC 2.1.1.-)
   no enzyme is linked to this step in the database

Genes (9): APS8, CYP79B2, CYP79B3, CYP83B1, GGP1, SUR1, UGT74B1, SOT16, CYP81F2

The pathway described above is: glucosinolate biosynthesis from tryptophan

Identifier: PWY-601
Synonyms: indolylmethyl glucosinolate biosynthesis
Pathway class: Glucosinolate Biosynthesis
Expected taxonomic range: Brassicales
